GDE1 (Homo sapiens): relations recorded in Comparative Toxicogenomics Database

GDE1 is affected by Lactic Acid [PMID 30851411]; acrolein [PMID 32699268]; alpha-pinene [PMID 32699268]; benzo[a]pyrene diol epoxide I [PMID 20018196]; bisphenol A [PMID 31601247]; cisplatin [PMID 27392435]; copper(II) sulfate [PMID 18579281, 19549813]; cyclosporin A [PMID 25562108]; fulvestrant [PMID 31601247]; methyl methanesulfonate [PMID 23649840]; ozone [PMID 32699268]; trichostatin A [PMID 28542535]; urethane [PMID 28818685]; valproic acid [PMID 23179753, 25716160, 25979313, 27188386, 29154799]; volatile organic compound [PMID 32699268].